Relations of Homo sapiens CDH17 in Comparative Toxicogenomics Database, through Pathway Commons
This database curates links between chemicals and genes. Its gene-to-gene pairs are inferred by rule, often only because both genes are linked to the same chemical, so the cited papers may not show a direct effect.

CDH17 is affected by 2,3,7,8-tetrachlorodibenzodioxine [PMID 20106945, 21215274, 21632981]; CGP 52608 [PMID 28238834]; aflatoxin B1 [PMID 30157460]; bathocuproine disulfonic acid [PMID 15477007]; benzo[a]pyrene [PMID 27901495]; butanal [PMID 26079696]; carbamazepine [PMID 25979313]; casticin [PMID 27862857]; cisplatin [PMID 27392435]; cocaine [PMID 12629581]; curcumin [PMID 17198877]; ethylparaben [PMID 37690743]; ionomycin [PMID 15477007]; phorbol 13-acetate 12-myristate [PMID 15477007]; pyrrolidine dithiocarbamate [PMID 15477007]; silicon dioxide [PMID 25895662]; sulindac sulfide [PMID 16184548]; zinc dichloride [PMID 18947441].
CDH17 is in a complex with RORA.